# armadillo repeat-containing X-linked protein 1
KEGG ortholog K26187
Symbol: ARMCX1

Functional classification:
  KEGG Orthology (KO) > Brite Hierarchies > Protein families: genetic information processing > Mitochondrial biogenesis
  Mitochondrial biogenesis > Mitochondrial protein import machinery > Outer membrane > Other outer membrane factor

Genes in model organisms:
  Homo sapiens (human): ARMCX1
  Mus musculus (house mouse): Armcx1
  Rattus norvegicus (rat): Armcx1

References:
  Lopez-Domenech G et al. The Eutherian Armcx genes regulate mitochondrial trafficking in neurons and interact with Miro and Trak2. Nat Commun 3:814 (2012) doi:10.1038/ncomms1829
  Cartoni R et al. The Mammalian-Specific Protein Armcx1 Regulates Mitochondrial Transport during Axon Regeneration. Neuron 92:1294-1307 (2016) doi:10.1016/j.neuron.2016.10.060
